Left side:
- (20S)-20-O-(beta-D-glucosyl)-3-hydroxydammarene [(20S)-20-O-(β-D-glucosyl)-3-hydroxydammarene]: CHEBI:142484; formula C36H62O7, charge 0; SMILES CC(C)=CCC[C@](C)(O[C@@H]1O[C@H](CO)[C@@H](O)[C@H](O)[C@H]1O)[C@H]1CC[C@]2(C)[C@@H]1CC[C@@H]1[C@@]3(C)CC[C@H](O)C(C)(C)[C@@H]3CC[C@]12C
- reduced [NADPH--hemoprotein reductase]: GENERIC:11964; reactive part FMNH2 (CHEBI:57618)
- O2 [dioxygen]: CHEBI:15379; formula O2, charge 0; SMILES O=O
Right side:
- (20S)-ginsenoside C-K [ginsenoside C-K]: CHEBI:77146; formula C36H62O8, charge 0; SMILES CC(C)=CCC[C@](C)(O[C@@H]1O[C@H](CO)[C@@H](O)[C@H](O)[C@H]1O)[C@H]1CC[C@]2(C)[C@@H]1[C@H](O)C[C@@H]1[C@@]3(C)CC[C@H](O)C(C)(C)[C@@H]3CC[C@]12C
- oxidized [NADPH--hemoprotein reductase]: GENERIC:11965; reactive part FMN (CHEBI:58210)
- H2O [water]: CHEBI:15377; formula H2O, charge 0; SMILES O
- H(+) [hydron]: CHEBI:15378; formula H, charge 1; SMILES [H+]
Reaction SMILES (left to right): [H][C@]12CC[C@]3([H])[C@@]([H])([C@](C)(CCC=C(C)C)O[C@@H]4O[C@H](CO)[C@@H](O)[C@H](O)[C@H]4O)CC[C@@]3(C)[C@]1(C)CC[C@@]1([H])C(C)(C)[C@@H](O)CC[C@]21C.CC1=C(C)C=C2C(=C1)NC1=C(NC(=O)NC1=O)N2C[C@H](O)[C@H](O)[C@H](O)COP(=O)([O-])[O-].O=O>>[H][C@]12C[C@@H](O)[C@]3([H])[C@@]([H])([C@](C)(CCC=C(C)C)O[C@@H]4O[C@H](CO)[C@@H](O)[C@H](O)[C@H]4O)CC[C@@]3(C)[C@]1(C)CC[C@@]1([H])C(C)(C)[C@@H](O)CC[C@]21C.CC1=C(C)C=C2C(=C1)/N=C1/C(=O)[N-]C(=O)N=C1N2C[C@H](O)[C@H](O)[C@H](O)COP(=O)([O-])[O-].[H]O[H].[H+]
Status: approved, chemically balanced.

Enzymes curated in Swiss-Prot (1 proteins, 1 organisms):
- Panax ginseng (Korean ginseng): CYP716A47, Dammarenediol 12-hydroxylase (H2DH16; physiological direction left-to-right; experimental; PMID:24603359)

Literature: PMID:24603359

These participants make up RHEA:59496: (20S)-20-O-(beta-D-glucosyl)-3-hydroxydammarene + reduced [NADPH--hemoprotein reductase] + O2 = (20S)-ginsenoside C-K + oxidized [NADPH--hemoprotein reductase] + H2O + H(+)
